Regulation of focal adhesion assembly: OSBPL3 transports PI4P and PC between PM and ER (Human)
GO-CAM causal activity model. Organism: Homo sapiens.

Steps, upstream to downstream:
1. protein serine/threonine kinase activity, enabled by PRKCA [direct assay: PMID 32234213]
   occurs in: plasma membrane [PMID 32234213]
   part of: regulation of focal adhesion assembly [PMID 32234213]
   small-molecule activator (+): calcium(2+) (located in cytosol)
   directly positively regulates (+) step 3 (OSBPL3 lipid exchange activity) [direct assay: PMID 32234213]

2. protein-membrane adaptor activity, enabled by VAPA [direct assay: PMID 32234213]
   occurs in: endoplasmic reticulum membrane [PMID 32234213]
   part of: regulation of focal adhesion assembly [PMID 32234213]
   directly positively regulates (+) step 3 (OSBPL3 lipid exchange activity) [direct assay: PMID 32234213]

3. lipid exchange activity, enabled by OSBPL3 [direct assay: PMID 32234213]
   1-phosphatidyl-1D-myo-inositol 4-phosphate(3-) (located in cytoplasmic side of plasma membrane) + 1,2-di-O-palmitoyl-sn-glycero-3-phosphocholine (located in endoplasmic reticulum membrane) => 1-phosphatidyl-1D-myo-inositol 4-phosphate(3-) (located in cytoplasmic side of endoplasmic reticulum membrane) + 1,2-di-O-palmitoyl-sn-glycero-3-phosphocholine (located in cytoplasmic side of plasma membrane) [PMID 32041906, PMID 32234213]
   occurs in: endoplasmic reticulum-plasma membrane contact site [PMID 32234213]
   part of: regulation of focal adhesion assembly [PMID 32234213]
   directly positively regulates (+) step 4 (IQSEC1 guanyl-nucleotide exchange factor activity) [direct assay: PMID 32234213]

4. guanyl-nucleotide exchange factor activity, enabled by IQSEC1 [direct assay: PMID 32234213]
   occurs in: endoplasmic reticulum-plasma membrane contact site [PMID 32234213]
   part of: regulation of focal adhesion assembly [PMID 32234213]
Other statements:
- cytosol

Gene products: IQSEC1, OSBPL3, PRKCA, VAPA